Relations of Homo sapiens SPMAP2L in Comparative Toxicogenomics Database, through Pathway Commons

SPMAP2L is affected by Aflatoxin B2 alpha [PMID 30157460]; benzo[a]pyrene [PMID 30157460]; cadmium atom [PMID 35301059].